Relations of Homo sapiens PPIP5K2 in Comparative Toxicogenomics Database, through Pathway Commons
Gene-to-gene relations here were derived automatically, often by joining two papers through a shared chemical. They need not mean that one gene acts on the other.

PPIP5K2 has its state changed by AQP7 [PMID 11972053, 32406909]; AQP9 [PMID 11972053, 19341753, 32406909]; AS3MT [PMID 28537708, 32406909]; CTSL [PMID 23968587, 32406909]; GSTO1 [PMID 16930657, 32406909]; PNP [PMID 12928150, 19248796, 32406909]; SLCO1B1 [PMID 16479312, 32406909].
PPIP5K2 is affected by (-)-epigallocatechin 3-gallate [PMID 22079256]; Delta(9)-tetrahydrocannabinol [PMID 32272438]; FR900359 [PMID 37730182]; N(alpha)-methyl-L-tryptophan [PMID 31054353]; aflatoxin M1 [PMID 30928695]; arsenite(3-) [PMID 32406909]; benzo[a]pyrene diol epoxide I [PMID 26238291]; bisphenol A [PMID 33376534]; caffeine [PMID 35688186]; copper(II) sulfate [PMID 19549813]; cyclosporin A [PMID 20106945]; dicrotophos [PMID 28302478]; ivermectin [PMID 32959892]; paracetamol [PMID 21420995]; potassium chromate [PMID 22079256]; sunitinib [PMID 31533062].
PPIP5K2 is in a complex with G3BP1.